Curated chemical-gene interactions, Comparative Toxicogenomics Database
Organism: Homo sapiens

The compound results in decreased activity of protein:
- DHODH (PMID 10658902)

Compound: dichloroallyl lawsone (MeSH C018264)
